Reaction class: C4a-C8x:O4a+*-*+S2x:N1b-N5y; N1b-N5y:*-C8y:C1b+C4a-C1b+C8x
KEGG reaction class RC03413 (atom-type changes at the reaction centre, the different atoms and the matched atoms)

Substrate-product pairs
  Thiamine / N-Formyl-4-amino-5-aminomethyl-2-methylpyrimidine

Reactions
  Thiamine <=> N-Formyl-4-amino-5-aminomethyl-2-methylpyrimidine (R11314)

Pathways
  Thiamine metabolism (rn00730)
  Metabolic pathways (rn01100)
